hsa-miR-548ay-3p
Homo sapiens, miRTarBase

Content: experimentally tested microRNA to target interactions; genes are those of the organism named

Weak evidence from HITS-CLIP, PMID 19536157 (5):
- IL6R (interleukin 6 receptor)
- KLHL30 (kelch like family member 30)
- NCKAP1 (NCK associated protein 1)
- PPP1CB (protein phosphatase 1 catalytic subunit beta)
- RWDD2A (RWD domain containing 2A)

Weak evidence from HITS-CLIP, PMID 21572407 (3):
- CDC6 (cell division cycle 6)
- GK5 (glycerol kinase 5)
- PGM3 (phosphoglucomutase 3)

Weak evidence from HITS-CLIP, PMID 23313552 (3):
DYRK2, GLRX2, SNX2

Weak evidence from HITS-CLIP, PMID 23824327 (9):
- MAP3K9 (mitogen-activated protein kinase kinase kinase 9)
- AAGAB (alpha and gamma adaptin binding protein)
- FMNL3 (formin like 3)
- CTNNA3 (catenin alpha 3)
- ZNF665 (zinc finger protein 665)
- PTGR3 (prostaglandin reductase 3)
- MYOZ3 (myozenin 3)
- TASOR (transcription activation suppressor)
- XKR4 (XK related 4)

Weak evidence from HITS-CLIP, PMID 28735896 (1):
- AFF2 (ALF transcription elongation factor 2)

Weak evidence from PAR-CLIP, HITS-CLIP, PMID 21572407 (1):
STRN3

Weak evidence from PAR-CLIP, PMID 20371350 (8):
- PRELID3B (PRELI domain containing 3B)
- SON (SON DNA and RNA binding protein)
- RREB1 (ras responsive element binding protein 1)
- ANP32E (acidic nuclear phosphoprotein 32 family member E)
- MIDN (midnolin)
- CDKN2AIP (CDKN2A interacting protein)
- CADM2 (cell adhesion molecule 2)
- SLC24A4 (solute carrier family 24 member 4)

Weak evidence from PAR-CLIP, PMID 21572407 (13):
ZNF681, HNRNPA1, PLEKHA3, PURB, HSBP1, PHLPP2, SPPL3, TFAP2C, ETS2, TAF13, FEM1A, ROBO1, TNRC6C

Weak evidence from PAR-CLIP, PMID 22012620 (15):
- TBC1D22B (TBC1 domain family member 22B)
- ARHGAP15 (Rho GTPase activating protein 15)
- KDR (kinase insert domain receptor)
- EXOC8 (exocyst complex component 8)
- TMX3 (thioredoxin related transmembrane protein 3)
- ITPKB (inositol-trisphosphate 3-kinase B)
- KLF2 (KLF transcription factor 2)
- CBX7 (chromobox 7)
- ZNF431 (zinc finger protein 431)
- PPIA (peptidylprolyl isomerase A)
- KLHL15 (kelch like family member 15)
- SMU1 (SMU1 DNA replication regulator and spliceosomal factor)
- ANGEL2 (angel homolog 2)
- TOMM20 (translocase of outer mitochondrial membrane 20)
- HNRNPD (heterogeneous nuclear ribonucleoprotein D)

Weak evidence from PAR-CLIP, PMID 22100165 (2):
- ARL5B (ARF like GTPase 5B)
- SREK1IP1 (SREK1 interacting protein 1)

Weak evidence from PAR-CLIP, PMID 22291592 (1):
- CDK1 (cyclin dependent kinase 1)

Weak evidence from PAR-CLIP, PMID 23446348 (14):
- AJAP1 (adherens junctions associated protein 1)
- CDC5L (cell division cycle 5 like)
- COX6B1 (cytochrome c oxidase subunit 6B1)
- FBXL13 (F-box and leucine rich repeat protein 13)
- ID4 (inhibitor of DNA binding 4)
- KIF23 (kinesin family member 23)
- LRRC55 (leucine rich repeat containing 55)
- MAT2A (methionine adenosyltransferase 2A)
- MIER3 (MIER family member 3)
- PCGF2 (polycomb group ring finger 2)
- PNISR (PNN interacting serine and arginine rich protein)
- RNF11 (ring finger protein 11)
- RPP14 (ribonuclease P/MRP subunit p14)
- SKI (SKI proto-oncogene)

Weak evidence from PAR-CLIP, PMID 23592263 (9):
CEP120 CITED2 CTTN FOXK1 HMGN2 SFT2D2 SLC38A9 YPEL2 ZNF385A

Weak evidence from PAR-CLIP, PMID 23708386 (1):
TRIM24

Weak evidence from PAR-CLIP, PMID 24398324 (1):
- CHD4 (chromodomain helicase DNA binding protein 4)

Weak evidence from PAR-CLIP, PMID 26701625 (1):
- E2F6 (E2F transcription factor 6)

Weak evidence from PAR-CLIP, PMID 27292025 (3):
- OTULIN (OTU deubiquitinase with linear linkage specificity)
- RIPPLY3 (ripply transcriptional repressor 3)
- SAMD5 (sterile alpha motif domain containing 5)
